Zcchc12 (MGI:MGI:1919943)
Organism: Mus musculus
Type: Gene Ontology causal activity model

Annotated activities:
- Zcchc12 has SUMO binding [PMID 19416967]
- Zcchc12 acts causally upstream of or within BMP signaling pathway [PMID 19416967]
- Zcchc12 acts causally upstream of or within positive regulation of transcription by RNA polymerase II [PMID 19416967]
- Zcchc12 has protein binding; input Smad1 [PMID 19416967]
- Zcchc12 has protein binding; input Crebbp [PMID 19416967]
- Zcchc12 has transcription coactivator activity [PMID 19416967]
Other statements:
- Zcchc12 (located in PML body) [PMID 19416967]
- Zcchc12 (located in nuclear speck (part of septal nucleus)) [PMID 19416967]
- Zcchc12 (located in nucleus (part of neuron)) [PMID 21172456]